MNXR165261: reaction in the MetaNetX namespace

Reaction: acetyl-CoA + alpha-D-Gal-(1->3)-alpha-L-Fuc-(1->4)-2/3-O-Ac-alpha-L-Fuc-(1->3)-alpha-D-Glc-PP-Und = CoA + 2-O-Ac-alpha-D-Gal-(1->3)-alpha-L-Fuc-(1->4)-2/3-O-Ac-alpha-L-Fuc-(1->3)-alpha-D-Glc-PP-Und
Mass and charge balanced.
Compounds:
- acetyl-CoA (MNXM1104266; chebi:57288), C23H34N7O17P3S, charge -4, SMILES CC(=O)SCCNC(=O)CCNC(=O)[C@H](O)C(C)(C)COP(=O)([O-])OP(=O)([O-])OC[C@H]1O[C@@H](N2C=NC3=C2N=CN=C3N)[C@H](O)[C@@H]1OP(=O)([O-])[O-]
- alpha-D-Gal-(1->3)-alpha-L-Fuc-(1->4)-2/3-O-Ac-alpha-L-Fuc-(1->3)-alpha-D-Glc-PP-Und (MNXM819624; metacycM:CPD0-2665), C81H132O26P2, charge -2, SMILES C/C=C(/C)CC/C=C(/C)CC/C=C(/C)CC/C=C(/C)CC/C=C(/C)CC/C=C(/C)CC/C=C(/C)CC/C=C(/C)CC/C=C(\C)CC/C=C(\C)CC/C=C(\C)COP(=O)([O-])OP(=O)([O-])O[C@H]1O[C@H](CO)[C@@H](O)[C@H](O[C@@H]2O[C@@H](C)[C@@H](O[C@@H]3O[C@@H](C)[C@@H](O)[C@@H](O[C@H]4O[C@H](CO)[C@H](O)[C@H](O)[C@H]4O)[C@@H]3O)[C@@H](O)[C@@H]2OC(C)=O)[C@H]1O
- CoA (MNXM727276; chebi:57287), C21H32N7O16P3S, charge -4, SMILES CC(C)(COP(=O)([O-])OP(=O)([O-])OC[C@H]1O[C@@H](N2C=NC3=C2N=CN=C3N)[C@H](O)[C@@H]1OP(=O)([O-])[O-])[C@@H](O)C(=O)NCCC(=O)NCCS
- 2-O-Ac-alpha-D-Gal-(1->3)-alpha-L-Fuc-(1->4)-2/3-O-Ac-alpha-L-Fuc-(1->3)-alpha-D-Glc-PP-Und (MNXM819625; metacycM:CPD0-2666), C83H134O27P2, charge -2, SMILES CC(=O)O[C@H]1[C@@H](O[C@H]2[C@H](O)[C@H](O[C@H]3[C@@H](OC(C)=O)[C@H](O)[C@H](O[C@@H]4[C@@H](O)[C@@H](OP(=O)([O-])OP(=O)([O-])OC/C=C(/C)CC/C=C(/C)CC/C=C(/C)CC/C=C(/C)CC/C=C(/C)CC/C=C(/C)CC/C=C(/C)CC/C=C(/C)CC/C=C(\C)CC/C=C(\C)CCC=C(C)C)O[C@H](CO)[C@H]4O)O[C@H]3C)O[C@@H](C)[C@H]2O)O[C@H](CO)[C@H](O)[C@@H]1O
EC numbers: 2.3.1

The same reaction in each source database:
- MetaCyc RXN0-7345: acetyl-CoA + alpha-D-Gal-(1->3)-alpha-L-Fuc-(1->4)-2/3-O-Ac-alpha-L-Fuc-(1->3)-alpha-D-Glc-PP-Und => 2-O-Ac-alpha-D-Gal-(1->3)-alpha-L-Fuc-(1->4)-2/3-O-Ac-alpha-L-Fuc-(1->3)-alpha-D-Glc-PP-Und + coenzyme A
